Ethanolamine
Danio rerio, Comparative Toxicogenomics Database, MeSH D019856

Ethanolamine results in increased expression of mRNA:
- celf3a, sardh (PMID 32979392)

Ethanolamine results in decreased expression of mRNA:
- hmgcra, pex11a (PMID 32979392)

Effects on cell and tissue processes:
- [bisphenol F affects lipid metabolic process] which affects the abundance of Ethanolamine, in Tissues (PMID 36152365)
- [bisphenol S affects lipid metabolic process] which affects the abundance of Ethanolamine, in Tissues (PMID 36152365)
